Organism: Homo sapiens
Source: DisGeNet, disease

Members (2):
MT-ND1, MT-ND2

Category: ALZHEIMER DISEASE, SUSCEPTIBILITY TO, MITOCHONDRIAL